Organism: Homo sapiens

Causal relations, from stimulus to outcome:
SMAD3 (SMAD family member 3) is a component of SMAD3/SMAD4 (complex).
  Evidence (PMID 9843571; Homo sapiens): TGF-beta treatment initiates a kinase cascade that results in the phosphorylation of Smad3, followed by its heteromerization with Smad4 and subsequent translocation into the nucleus.

TGFB1 (Transforming growth factor beta-1 proprotein) up-regulates the activity of TGFB1 by binding.
  Evidence (PMID 16885528; Homo sapiens): The active form of TGF-beta is a dimer stabilized by hydrophobic interactions and usually further strengthened by an intersubunit disulfide bridge.

TGFB1 up-regulates TGFBR1 by binding.
  Evidence (PMID 26194464; Homo sapiens): TGF-b ligands bind to TGF-b type II receptor (TbRII), which transphosphorylates and activates TGF-b type I receptor (TbRI).

TGFB1 up-regulates the activity of TGFBR1 by binding.
  Evidence (PMID 22326956; Homo sapiens): TGF-beta signaling mediates a wide range of biological activities in development and disease. TGF-beta ligands signal through heterodimeric type I and type II receptors (TGF-beta receptor type I [TbetaRI, also known as ALK5 and TGFBR1] and TbetaRII) that are members of the serine/threonine kinase family.
  Evidence (PMID 22703233; Homo sapiens): TGFbeta signals are transmitted via a cell surface receptor complex consisting of the TGFbeta type I receptor (TbetaRI) and TGFbeta type II receptor (TbetaRII). To initiate signal transduction, TGFbeta binds to TbetaRII, which in turn recruits TbetaRI, leading to the formation of a tetrameric receptor complex.
  Evidence (PMID 22326956; Homo sapiens): In Tgfbr2fl/fl control MEPM cells, radioactive TGF-β2 ligands (12.5 kDa) bind to TβRI (53 kDa), TβRII (70 kDa), and TβRIII (100–200 kDa, highly glycosylated molecule) and form the ligand-receptor complexes of TβRI::TGF-β2 (65.5 kDa), TβRII::TGF-β2 (82.5 kDa), and TβRIII::TGF-β2 (112.5–212.5 kDa)

TGFB1 up-regulates TGFBR2 by binding.
  Evidence (PMID 26194464; Homo sapiens): TGF-b ligands bind to TGF-b type II receptor (TbRII), which transphosphorylates and activates TGF-b type I receptor (TbRI).

TGFB1 up-regulates the activity of TGFBR2 by binding.
  Evidence (PMID 1310899; Chlorocebus aethiops, COS cell): A cdna encoding the tgf-beta type ii receptor protein has been isolated by an expression cloning strategy. The cloned cdna, when transfected into cos cells, leads to overexpression of an approximately 80 kd protein that specifically binds radioiodinated tgf-beta 1. Excess tgf-beta 1 competes for binding of radioiodinated tgf-beta 1 in a dose-dependent manner and is more effective than tgf-beta 2.

TGFBR1 (TGF-beta receptor type-1) up-regulates the activity of TRAF6 by binding.
  Evidence (PMID 18758450; Homo sapiens, HEK-293T cell): Here we report that the ubiquitin ligase (e3) traf6 interacts with a consensus motif present in tbetari. The tbetari-traf6 interaction is required for tgf-beta-induced autoubiquitylation of traf6 and subsequent activation of the tak1-p38/jnk pathway, which leads to apoptosis.
  Evidence (PMID 18922473; Homo sapiens, HEK-293 cell): We report here that TRAF6 is specifically required for the Smad-independent activation of JNK and p38 and its carboxyl TRAF homology domain physically interacts with TGF-² receptors

TGFBR1 up-regulates the activity of SMAD3 by phosphorylation at Ser423 (SPSIRCSsVS), Ser425 (SIRCSSVs).
  Evidence (PMID 19458083; Mus musculus, Mv1Lu cell, C2C12 cell): A major event leading to smad3 activation is the tgf-beta-induced, tbetari-mediated phosphorylation at two c-terminal serine residues, ser-423 and ser-425, which triggers dissociation of smad3 from its receptors to form a complex with smad4 and accumulate in the nucleus
  Evidence (PMID 19458083; Mus musculus, Mv1Lu cell, C2C12 cell): A major event leading to Smad3 activation is the TGF-beta-induced, TbetaRI-mediated phosphorylation at two C-terminal serine residues, Ser-423 and Ser-425, which triggers dissociation of Smad3 from its receptors to form a complex with Smad4 and accumulate in the nucleus
  Evidence (PMID 19701891; Homo sapiens): The binding of TGF‐β1 to its receptor complex activates the intracellular kinase domain of TGF‐βRII, which leads to the phosphorylation and activation of Smad2, Smad3 and Smad4 as well as non‐Smad proteins (Smad‐independent pathway)

TGFBR2 (TGF-beta receptor type-2) up-regulates the activity of TGFBR2 by phosphorylation at Tyr259 (KGRFAEVyKAKLKQN), Tyr336 (AKGNLQEyLTRHVIS), Tyr424 (GQVGTARyMAPEVLE), Ser213 (TRKLMEFsEHCAIIL), Ser409 (LRLDPTLsVDDLANS).
  Evidence (PMID 9169454; in vitro): Tryptic mapping and amino acid sequencing of in vitro autophosphorylated type ii receptor cytoplasmic domain allowed the localization of the sites of tyrosine phosphorylation to positions 259, 336, and 424. Replacement of all three tyrosines with phenylalanines strongly inhibited the kinase activity of the receptor, suggesting that tyrosine autophosphorylation may play an autoregulatory role for the kinase activity of this receptor.
  Evidence (PMID 9155023; Homo sapiens, HEK-293T cell): Here we show that TbetaRII kinase is regulated intricately by autophosphorylation on at least three serine residues. Ser213, in the membrane-proximal segment outside the kinase domain, undergoes intra-molecular autophosphorylation which is essential for the activation of TbetaRII kinase activity, activation of TbetaRI and TGF-beta-induced growth inhibition.
  Evidence (PMID 9155023; Homo sapiens, HEP-3B cell): Ser213, in the membrane-proximal segment outside the kinase domain, undergoes intra-molecular autophosphorylation which is essential for the activation of TbetaRII kinase activity, activation of TbetaRI and TGF-beta-induced growth inhibition. In contrast, phosphorylation of Ser409 and Ser416, located in a segment corresponding to the substrate recognition T-loop region in a three-dimensional structural model of protein kinases, is enhanced by receptor dimerization and can occur via an intermolecular mechanism. Phosphorylation of Ser409 is essential for TbetaRII kinase signaling, while phosphorylation of Ser416 inhibits receptor function.

TGFBR2 up-regulates the activity of TGFBR1 by phosphorylation at Ser172 (SLDRPFIsEGTTLKD), Thr176 (PFISEGTtLKDLIYD), Thr200 (LPLLVQRtIARTIVL), Thr204 (VQRTIARtIVLQESI).
  Evidence (PMID 8576253; Homo sapiens): Recent studies have revealed that upon TGF-beta binding several serine and threonine residues in the GS domain of TGF-beta type I receptor (T beta R-I) are phosphorylated by TGF-beta type II receptor (T beta R-II) and that the phosphorylation of GS domain is essential for TGF-beta signalingThese observations indicate that serine 172 and threonine 176 of T beta R-I are dispensable for extracellular matrix protein production but essential to the growth inhibition by TGF-beta
  Evidence (PMID 8576253; in vitro): From our present data, it is not easy to deduce the mechanistic significance of serine 172 and threonine 176 of TβR-I in TGF-β signaling. Although it was reported that TGF-β-induced phosphorylation of these residues was not detected in vivo(22), it is still possible that TβR-II may phosphorylate these residues as minor phosphorylation site(s).
  Evidence (PMID 7774578; Neogale vison): The TGF-beta type II receptor (T beta R-II) is a transmembrane serine/threonine kinase that, upon ligand binding, recruits and phosphorylates a second transmembrane kinase, T beta R-I, as a requirement for signal transduction. In contrast to the relatively innocuous nature of single site mutations in the ttsgsgsg sequence, mutation of thr200 or 204 to valine causes marked losses in ligand-induced phosphorylation and signaling.
  Evidence (PMID 7774578; Neogale vison): The tgf-beta type ii receptor (t beta r-ii) is a transmembrane serine/threonine kinase that, upon ligand binding, recruits and phosphorylates a second transmembrane kinase, t beta r-i, as a requirement for signal transduction. In contrast to the relatively innocuous nature of single site mutations in the ttsgsgsg sequence, mutation of thr200 or 204 to valine causes marked losses in ligand-induced phosphorylation and signaling.

TGFBR2 up-regulates TGFBR1 by phosphorylation.
  Evidence (PMID 26194464; Homo sapiens): TGF-b ligands bind to TGF-b type II receptor (TbRII), which transphosphorylates and activates TGF-b type I receptor (TbRI).

TGFBR2 down-regulates the activity of TGFBR2 by phosphorylation at Ser416 (SVDDLANsGQVGTAR); regulator modified by phosphorylation:Ser213.
  Evidence (PMID 9155023; Homo sapiens, HEP-3B cell): Ser213, in the membrane-proximal segment outside the kinase domain, undergoes intra-molecular autophosphorylation which is essential for the activation of TbetaRII kinase activity, activation of TbetaRI and TGF-beta-induced growth inhibition. In contrast, phosphorylation of Ser409 and Ser416, located in a segment corresponding to the substrate recognition T-loop region in a three-dimensional structural model of protein kinases, is enhanced by receptor dimerization and can occur via an intermolecular mechanism. Phosphorylation of Ser409 is essential for TbetaRII kinase signaling, while phosphorylation of Ser416 inhibits receptor function.
  Evidence (PMID 9155023; Homo sapiens): Tbetarii kinase is regulated intricately by autophosphorylation on at least three serine residues. Phosphorylation of ser416 inhibits receptor function.

SMAD3 up-regulates the activity of SMAD3 by binding.
  Evidence (PMID 9670020; Chlorocebus aethiops): Smad2 and Smad3 form homo-oligomers upon phosphorylation by the constitutively active TGF-beta type I receptor, and this oligomerization does not require Smad4

SMAD3 down-regulates the activity of CEBPB by binding.
  Evidence (PMID 12524424; Mus musculus): Thus, repression of the activity of C/EBPs by Smad3/4 at C/EBP binding sites inhibited transcription from the PPAR2 and leptin promoters

SMAD3 up-regulates Fibrosis (phenotype) (indirect).
  Evidence (PMID 30017632; Homo sapiens): Transforming growth factor-β1 (TGF-β1) is considered as a crucial mediator in tissue fibrosis and causes tissue scarring largely by activating its downstream small mother against decapentaplegic (Smad) signaling. Different TGF-β signalings play different roles in fibrogenesis. TGF-β1 directly activates Smad signaling which triggers pro-fibrotic gene overexpression. Excessive studies have demonstrated that dysregulation of TGF-β1/Smad pathway was an important pathogenic mechanism in tissue fibrosis. Smad2 and Smad3 are the two major downstream regulator that promote TGF-β1-mediated tissue fibrosis, while Smad7 serves as a negative feedback regulator of TGF-β1/Smad pathway thereby protects against TGF-β1-mediated fibrosis.

TRAF6 (TNF receptor-associated factor 6) up-regulates the activity of TRAF6 by ubiquitination.
  Evidence (PMID 18758450; Homo sapiens): Here we report that the ubiquitin ligase (e3) traf6 interacts with a consensus motif present in tbetari. The tbetari-traf6 interaction is required for tgf-beta-induced autoubiquitylation of traf6 and subsequent activation of the tak1-p38/jnk pathway, which leads to apoptosis.
  Evidence (PMID 17135271; Homo sapiens, HEK-293 cell): These data establish a signaling cascade in which regulated site-specific Lys-63-linked TRAF6 auto-ubiquitination is the critical upstream mediator of IKK.

TRAF6 up-regulates the activity of MAP3K7 by ubiquitination at Lys34 (NFEEIDYkEIEVEEV).
  Evidence (PMID 18758450; Homo sapiens): Intriguingly, TGF-beta-induced TRAF6-mediated Lys 63-linked polyubiquitylation of TAK1 Lys 34 correlates with TAK1 activation. Our data show that TGF-beta specifically activates TAK1 through interaction of TbetaRI with TRAF6, whereas activation of Smad2 is not dependent on TRAF6.

MAP3K7 (Mitogen-activated protein kinase kinase kinase 7) up-regulates the activity of MAP3K7 by phosphorylation at Ser192 (HMTNNKGsAAWMAPE), Thr178 (LKICDFGtACDIQTH), Thr184 (GTACDIQtHMTNNKG), Thr187 (CDIQTHMtNNKGSAA).
  Evidence (PMID 10702308; Homo sapiens): A mutant of TAK1 that lacks kinase activity is not phosphorylated either following IL-1 treatment or when coexpressed with TAB1, indicating that TAK1 phosphorylation is due to autophosphorylation. Furthermore, mutation to alanine of a conserved serine residue (Ser-192) in the activation loop between kinase domains VII and VIII abolishes both phosphorylation and activation of TAK1. These results suggest that IL-1 and ectopic expression of TAB1 both activate TAK1 via autophosphorylation of Ser-192.
  Evidence (PMID 20538596; in vitro): Analyses of phosphorylation site mutants of the activation segment indicate that autophosphorylation of Ser-192 precedes TAB1 phosphorylation and is followed by sequential phosphorylation of Thr-178, Thr-187, and finally Thr-184. Finally, we present a model for the chronological order of events governing TAB1-induced TAK1 autoactivation.

MAP3K7 up-regulates the activity of MAP2K3 by phosphorylation.
  Evidence (PMID 21902831; Homo sapiens, myoblast): TAK1 can phosphorylate and activate MAP kinase kinase 3/6 (MKK3/6), and numerous studies have demonstrated a requirement for MKK3/6 activity in the initiation of myoblast differentiation, again in a p38-dependent manner.
  Evidence (PMID 17299140; Mus musculus): Taken together, our data indicate that TAK1 and TAB1 play a pivotal role as upstream signal transducers activating the MKK3-p38 MAPK signaling cascade that leads to the induction of type I collagen expression by TGF-beta(1). In addition, our findings also suggest that TAK1 has a novel function in regulation of the steady-state protein levels of MKK3 and p38 MAPK.

MAP3K7 up-regulates the activity of MAP2K6 by phosphorylation.
  Evidence (PMID 11460167; Homo sapiens): The activity of tak1 to phosphorylate mkk6, which activates the jnk-p38 kinase pathway, is directly regulated by k63-linked polyubiquitination
  Evidence (PMID 21902831; Homo sapiens): Tak1 can phosphorylate and activate map kinase kinase 3/6 (mkk3/6), and numerous studies have demonstrated a requirement for mkk3/6 activity in the initiation of myoblast differentiation, again in a p38-dependent manner.

CEBPB (CCAAT/enhancer-binding protein beta) up-regulates Adipogenesis (phenotype) (indirect).
  Evidence (PMID 11884404): Overexpression and ribozyme-mediated targeting of transcriptional coactivators CREB-binding protein and p300 revealed their indispensable roles in adipocyte differentiation through the regulation of peroxisome proliferator-activated receptor gamma.
  Evidence (PMID 25451943; Mus musculus, 3T3-L1 cell): Adipogenesis is controlled by a transcriptional cascade composed of a large number of transcriptional factors, among which CCAAT/enhancer-binding protein (C/EBP) β plays an essential role.

CEBPB up-regulates the quantity of PPARG by transcriptional regulation.
  Evidence (PMID 16431920; Mus musculus): These data suggest that c/CEBP beta activates a single unified pathway of adipogenesis involving its stimulation of PPARgamma expression, which then activates C/EBP alpha expression by dislodging HDAC1 from the promoter for degradation in the proteasome
  Evidence (PMID 7557387; Mus musculus): Induction of C/EBP beta DNA-binding activity in NIH-3T3 beta 2 cells exposed to dexamethasone in the presence of insulin and fetal bovine serum activates the expression of an adipocyte-specific nuclear hormone receptor, PPAR gamma, that stimulates the conversion of these fibroblasts into committed preadipocytes

SMAD3/SMAD4 (complex: SMAD3, SMAD4) up-regulates Fibrosis (phenotype) (indirect).
  Evidence (PMID 24877152; Homo sapiens): Conversely, a reduced amount of IGF-1R diminished the levels of P-AKT, allowing dissociation and nuclear translocation of Smad3 and enhancement of the TGFβ1 signaling pathway and fibrosis
  Evidence (PMID 30017632; Homo sapiens): Smad4 interacted withSmad2/3 and participated in the transcription of downstream pro-fi-brotic target genes

SMAD3/SMAD4 (complex) down-regulates the activity of CEBPB by transcriptional regulation.
  Evidence (PMID 17139329; Homo sapiens): Phosphorylation of receptor-regulated SMADs (for example, SMAD1 or SMAD3) stimulates dimer formation with SMAD4 and translocation to the nucleus, where the SMADs regulate the transcription of target gene SMAD3 binds to C/EBPs and inhibits their transcriptional activity, including their ability to transactivate the Pparg2 promoter

SMAD3/SMAD4 (complex) down-regulates the activity of CEBPB by binding.
  Evidence (PMID 12524424; Homo sapiens): C/EBPbeta and C/EBPdelta were found to physically interact with Smad3 and Smad4, and Smad3 cooperated with Smad4 and TGF-beta signaling to repress the transcriptional activity of C/EBPs.

SMAD3/SMAD4 (complex) down-regulates the activity of PPARG (indirect).
  Evidence (PMID 17139329; Homo sapiens): Phosphorylation of receptor-regulated SMADs (for example, SMAD1 or SMAD3) stimulates dimer formation with SMAD4 and translocation to the nucleus, where the SMADs regulate the transcription of target gene SMAD3 binds to C/EBPs and inhibits their transcriptional activity, including their ability to transactivate the Pparg2 promoter

PPARG (Peroxisome proliferator-activated receptor gamma) up-regulates Adipogenesis (phenotype) (indirect).
  Evidence (PMID 16150867; Mus musculus): Adipocyte differentiation is regulated largely through the actions of the peroxisome proliferator-activated receptor (PPAR) gamma nuclear receptor

MAP2K3 (Dual specificity mitogen-activated protein kinase kinase 3) up-regulates the activity of MAPK14 by phosphorylation at Tyr182 (TDDEMTGyVATRWYR), Thr180 (RHTDDEMtGYVATRW).
  Evidence (PMID 8622669; Homo sapiens): Mkk3 is a protein kinase that phosphorylates and activates p38 map kinase but does not phosphorylate the related jnk or erk map kinases.
  Evidence (PMID 7839144; Chlorocebus aethiops): Two human MAP kinase kinases (MKK3 and MKK4) were cloned that phosphorylate and activate p38 MAP kinase.
  Evidence (PMID 8622669; Homo sapiens): Mkk3 is a protein kinase that phosphorylates and activates p38 map kinase but does not phosphorylate the related jnk or erk map kinases. MKK3 is therefore a specific activator of p38 MAP kinase that is independent of the JNK and ERK signaling pathways.
  Evidence (PMID 7535770; Homo sapiens, neutrophil, macrophage, monocyte): Recently, two map kinase kinases (mkk3 and mkk4) that activate p38 map kinase have been identified. the mechanism of p38 activation is mediated by dual phosphorylation on thr-180 and tyr-182.

MAP2K6 (Dual specificity mitogen-activated protein kinase kinase 6) up-regulates the activity of MAP2K6 by phosphorylation.
  Evidence (PMID 10347227; Homo sapiens, HEK-293 cell): However, the autocatalytic activities of both mkk6 and mkk7 were enhanced by their coexpression with either mekk3 or mekk2.

MAP2K6 up-regulates the activity of MAPK14 by phosphorylation at Tyr182 (TDDEMTGyVATRWYR), Thr180 (RHTDDEMtGYVATRW).
  Evidence (PMID 8974401; Homo sapiens, COS-7 cell): A MAP kinase kinase kinase (MAPKKK), termed ASK1, was identified that activated two different subgroups of MAP kinase kinases (MAPKK), SEK1 (or MKK4) and MKK3/MAPKK6 (or MKK6), which in turn activated stress-activated protein kinase (SAPK, also known as JNK; c-Jun amino-terminal kinase) and p38 subgroups of MAP kinases, respectively.
  Evidence (PMID 8622669; Chlorocebus aethiops): These data indicate that mkk6 phosphorylates p38 map kinase on thr-180 and tyr-182, the sites of phosphorylation that activate p38 map kinase
  Evidence (PMID 10480932; Homo sapiens): We have found that p38 mitogen-activated protein kinase, and its direct activator MKK6 are rapidly activated in response to TGF-beta.
  Evidence (PMID 20551513; Homo sapiens): Expression of a constitutively active mutant of MKK6 (MKK6-glu) (39), but not a kinase-inactive mutant of MKK6 (MKK6-K82A) (39), strongly promoted human MSC differentiation to osteoblasts as shown by increased ALP activity and extracellular matrix mineralization (Figure 4E). Furthermore, MKK6-glu–expressing osteoblasts were treated with inhibitors of p38, JNK, and MEK (Figure 4F). Only treatment with the p38 inhibitor SB203580 blocked the effects of MKK6-glu.

MAPK14 (Mitogen-activated protein kinase 14) up-regulates the activity of SMAD3 by phosphorylation at Ser204 (NHSMDAGsPNLSPNP), Ser208 (DAGSPNLsPNPMSPA).
  Evidence (PMID 14512875; Rattus norvegicus): P38 mapk mediates fibrogenic signal through smad3 phosphorylation in rat myofibroblasts. the phosphorylation promoted hetero-complex formation and nuclear translocation of smad3 and smad4.
  Evidence (PMID 15520018; Homo sapiens, MCF-10A cell): Smad3 was phosphorylated at both Ser203 and Ser207 in untreated MCF10CA1h cells and the p38 and ROCK inhibitors each down-regulated phosphorylation at these sites. we demonstrate that phosphorylation at Ser203 and Ser207 residues is required for the full transactivation potential of Smad3, and that these residues are targets of the p38 and Rho/ROCK pathways.

MAPK14 up-regulates Fibrosis (phenotype) by transcriptional regulation (indirect).
  Evidence (PMID 11904165; Rattus norvegicus): These data indicate that TGF-beta1-induced p38 activation is involved in TGF-beta1-stimulated collagen synthesis.

MAPK14 up-regulates PPARG (indirect).
  Evidence (PMID 12589053; Homo sapiens): Specific inhibitors for p38 kinase inhibited bmp2-induced adipocytic differentiation and transcriptional activation of ppargamma, whereas overexpression of smad6 had no effect on transcriptional activity of ppargamma.

Genes: CEBPB, MAP2K3, MAP2K6, MAP3K7, MAPK14, PPARG, SMAD3, SMAD4, TGFB1, TGFBR1, TGFBR2, TRAF6

Pathway: FAP: TGF beta
SIGNOR pathway: SIGNOR-FapTGFB

Transforming growth factor beta (TGFβ) and its related factors control the development, growth, and function of diverse cell types. TGFβ transduces its signal via dual serine/threonine kinase receptors and transcription factors called Smads. In particular, the phosphorylation of SMAD3 stimulates its dimerization with SMAD4. SMAD3/SMAD4 complex translocates into the nucleus where it down-regulates the transcription of two crucial transcription factors involved in adipogenesis: peroxisome proliferator-activated receptor γ (PPARγ) and CCAAT enhancer-binding proteins (C/EBPs).